Curated chemical-gene interactions, Comparative Toxicogenomics Database
Organism: organism not stated

The compound results in decreased expression of protein:
- CSRP2 (PMID 36414118)

The compound results in increased expression of protein:
- KLF4 (PMID 36414118)

The compound results in decreased activity of protein:
- ROCK1 (PMID 14615541)

Interactions in context:
- the compound inhibits the reaction [Oxygen deficiency results in increased expression of CSRP2 protein] (PMID 36414118)
- the compound inhibits the reaction [Oxygen deficiency results in decreased expression of KLF4 protein] (PMID 36414118)
- the compound inhibits the reaction [Oxygen deficiency results in increased expression of SP1 protein] (PMID 36414118)

Effects on cell and tissue processes:
- [the compound co-treated with Indolinone A] results in increased negative regulation of neuron apoptotic process, in Retinal Ganglion Cells (PMID 19782753)
- the compound affects negative regulation of Rho-dependent protein serine/threonine kinase activity (PMID 22521605)
- the compound results in increased neuron projection development, in Retinal Ganglion Cells (PMID 19782753)
- the compound inhibits the reaction [AVP protein results in increased vasoconstriction], in Radial Artery (PMID 18678507)

Compound: Y 27632 (MeSH C108830)
